EC 2.7.2.3: phosphoglycerate kinase (BRENDA) (part 5 of 10)
Reaction: ATP + 3-phospho-D-glycerate = ADP + 3-phospho-D-glyceroyl phosphate

Flachner, B.; Kovari, Z.; Varga, A.; Gugolya, Z.; Vonderviszt, F.; Naray-Szabo, G.; Vas, M. Role of phosphate chain mobility of MgATP in completing the 3-phosphoglycerate kinase catalytic site: binding, kinetic, and crystallographic studies with ATP and MgATP (2004), Biochemistry, 43, 3436-3449.
Organisms: Sus scrofa
Metals and ions: Mg2+ (MgATP2- is the substrate. Mg2+ is liganded to both beta- and gamma-phosphates of ATP)
Source tissue: muscle
Crystal structure: single crystals of the binary complexes with ATP (at 1.9 A resolution) and MgATP2- (at 2.1 A resolution) are grown in hanging drops, at 15°C, within about 2 weeks
Names used: PGK

Pal, B.; Pybus, B.; Muccio, D.D.; Chattopadhyay, D. Biochemical characterization and crystallization of recombinant 3-phosphoglycerate kinase of Plasmodium falciparum (2004), Biochim. Biophys. Acta, 1699, 277-280.
Organisms: Plasmodium falciparum
Substrates and products: ATP + 3-phospho-D-glycerate -> ADP + 3-phospho-D-glyceroyl phosphate
Metals and ions: Ca2+ (divalent metal ion required: Ca2+, Mg2+ or Mn2+. Mg2+ is the preferred cation); KCl (maximal activation at 100 mM); KH2PO4 (maximal activation at 25-50 mM); Mg2+ (divalent metal ion required: Ca2+, Mg2+ or Mn2+. Mg2+ is the preferred cation. Optimal concentration of Mg2+ is 5-15 mM); Mn2+ (divalent metal ion required: Ca2+, Mg2+ or Mn2+. Mg2+ is the preferred cation); NaCl (maximal activation at 100 mM); NaH2PO4 (maximal activation at 25-50 mM)
Activators (+): acetate (as Na or K salt continues to activate at concentrations above 200 mM)
Inhibitors (-): KH2PO4 (above 50 mM); NaH2PO4 (above 50 mM); suramin (IC50: 0.007 mM)
IC50: 0.007 mM for suramin (IC50: 0.007 mM)
KM: 0.52 mM for 3-phospho-D-glycerate; 0.63 mM for ATP
Specific activity: 210 µmol/min/mg
Subunits: x * 45000, SDS-PAGE
Molecular weight: 45000 Da (x * 45000, SDS-PAGE)
pH optimum: 7.5-7.9
Thermal stability: 25 °C (30 min, 27% loss of activity); 37 °C (30 min, nearly 80% loss of activity); 49 °C (30 min, approximately 95% loss of activity); 61 °C (30 min, enzyme retains less than 4% of its activity)
Crystal structure: hanging-drop vapour-diffusion method, recombinant enzyme forms a hexagonal space group P6(1)22 with unit cell parameters a = b = 140.7 A, c = 263.9 A, 3.0 A resolution
Cloning: expression in Escherichia coli
Purification: recombinant enzyme

Varga, A.; Flachner, B.; Graczer, E.; Osvath, S.; Szilagyi, A.N.; Vas, M. Correlation between conformational stability of the ternary enzyme-substrate complex and domain closure of 3-phosphoglycerate kinase (2005), FEBS J., 272, 1867-1885.
Organisms: Saccharomyces cerevisiae, Sus scrofa
Substrates and products: ATP + 3-phospho-D-glycerate -> ADP + 3-phospho-D-glyceroyl phosphate [Sus scrofa, Saccharomyces cerevisiae]
Source tissue: muscle [Sus scrofa]
Variants: W308F (mutant enzyme is fully active, thermal stability is slightly decreased with respect to wild-type enzyme) [Saccharomyces cerevisiae]; W308F/W333F (mutant enzyme is fully active, thermal stability is slightly decreased with respect to wild-type enzyme) [Saccharomyces cerevisiae]
Thermal stability: 47 °C (midpoint temperature Tm, without a ligand, carboxamidomethylated enzyme, value determined by differential scanning calometry) [Sus scrofa]; 48 °C (midpoint temperature Tm, with MgATP2- as ligand, carboxamidomethylated enzyme, value determined by differential scanning calometry) [Sus scrofa]; 48 °C (midpoint temperature Tm, without a ligand, mutant enzyme W308F/W333F, value determined by differential scanning calometry) [Saccharomyces cerevisiae]; 49 °C (midpoint temperature Tm, with MgADP- as ligand, carboxamidomethylated enzyme, value determined by differential scanning calometry) [Sus scrofa]; 49 °C (midpoint temperature Tm, with MgATP2- as ligand, mutant enzyme W308F/W333F, value determined by differential scanning calometry) [Saccharomyces cerevisiae]; 51 °C (midpoint temperature Tm, with 3-phosphoglycerate and MgADP- as ligand, carboxamidomethylated enzyme) [Sus scrofa]; 51 °C (midpoint temperature Tm, with 3-phosphoglycerate as ligand, mutant enzyme W308F/W333F, value determined by differential scanning calometry) [Saccharomyces cerevisiae]; 52 °C (midpoint temperature Tm, with 3-phosphoglycerate as ligand, carboxamidomethylated enzyme, value determined by differential scanning calometry) [Sus scrofa]; 52 °C (midpoint temperature Tm, with MgADP- as ligand, mutant enzyme W308F/W333F, value determined by differential scanning calometry) [Saccharomyces cerevisiae]; 53 °C (midpoint temperature Tm, without a ligand, mutant enzyme W333F, value determined by differential scanning calometry) [Saccharomyces cerevisiae]; 53 °C (midpoint temperature Tm, without a ligand, unmodified enzyme, value determined by differential scanning calometry) [Sus scrofa]; 54 °C (midpoint temperature Tm, mutant enzyme W308F/W333F, with 3-phosphoglycerate and MgADP- as ligand, value determined by differential scanning calometry) [Saccharomyces cerevisiae]; 55 °C (midpoint temperature Tm, with MgATP2- as ligand, unmodified enzyme, value determined by differential scanning calometry) [Sus scrofa]; 56 °C (midpoint temperature Tm, with MgATP2- as ligand, mutant enzyme W333F, value determined by differential scanning calometry) [Saccharomyces cerevisiae]; 56 °C (midpoint temperature Tm, without a ligand, wild-type enzyme, value determined by differential scanning calometry) [Saccharomyces cerevisiae]; 57 °C (midpoint temperature Tm, with 3-phosphoglycerate as ligand, mutant enzyme W333F, value determined by differential scanning calometry) [Saccharomyces cerevisiae]; 57 °C (midpoint temperature Tm, with MgADP- as ligand, mutant enzyme W333F, value determined by differential scanning calometry) [Saccharomyces cerevisiae]; 57 °C (midpoint temperature Tm, with MgADP- as ligand, unmodified enzyme, value determined by differential scanning calometry) [Sus scrofa]; 58 °C (midpoint temperature Tm, with 3-phosphoglycerate as ligand, unmodified enzyme, value determined by differential scanning calometry) [Sus scrofa]; 59 °C (midpoint temperature Tm, mutant enzyme W333F, with 3-phosphoglycerate and MgADP- as ligand, value determined by differential scanning calometry) [Saccharomyces cerevisiae]; 59 °C (midpoint temperature Tm, with 3-phosphoglycerate and MgADP- as ligand, unmodified enzyme, value determined by differential scanning calometry) [Sus scrofa]; 60 °C (midpoint temperature Tm, with 3-phosphoglycerate as ligand, wild-type enzyme, value determined by differential scanning calometry) [Saccharomyces cerevisiae]; 60 °C (midpoint temperature Tm, with MgATP2- as ligand, wild-type enzyme, value determined by differential scanning calometry) [Saccharomyces cerevisiae]; 61 °C (midpoint temperature Tm, with MgADP- as ligand, wild-type enzymne, value determined by differential scanning calometry) [Saccharomyces cerevisiae]; 63 °C (midpoint temperature Tm, with 3-phosphoglycerate and MgADP- as ligand, wild-type enzyme, value determined by differential scanning calometry) [Saccharomyces cerevisiae]
Stability: enzyme shows highest thermal stability in ternary complex with 3-phosphoglycerate and MgADP-, due to domain closure [Sus scrofa, Saccharomyces cerevisiae]
Names used: 3-phosphoglycerate kinase [Sus scrofa, Saccharomyces cerevisiae]; PGK [Sus scrofa, Saccharomyces cerevisiae]

Zecchinon, L.; Oriol, A.; Netzel, U.; Svennberg, J.; Gerardin-Otthiers, N.; Feller, G. Stability domains, substrate-induced conformational changes and hinge-bending motions in a psychrophilic phosphoglycerate kinase: A microcalorimetric study (2005), J. Biol. Chem., 280, 41307-41314.
Organisms: Pseudomonas sp., Pseudomonas sp. TACII18
Protein: TACII18 [Pseudomonas sp., Pseudomonas sp. TACII18]
Thermal stability: the psychrophilic enzyme enzyme exhibits two distinct stability domains in the free, open conformation. These stability domains do not match the structural N- and C-domains as the heat-stable domain corresponds to about 80 residues of the C-domain, including the nucleotide binding site, whereas the remaining of the protein contributes to the main heat-labile domain [Pseudomonas sp.]

Ida, T.; Satoh, M.; Yabe, R.; Takahashi, R.; Tokuyama, T. Identification of genus Nitrosovibrio, ammonia-oxidizing bacteria, by comparison of N-terminal amino acid sequences of phosphoglycerate kinase (2004), J. Biosci. Bioeng., 98, 380-383.
Organisms: Nitrosospira multiformis ATCC 25196, Nitrosospira sp. GS833, Nitrosospira sp. KAN8, Nitrosospira sp. NRS527, Nitrosospira sp. PJA1, Nitrosospira sp. TCH716, Nitrosospira sp. TYM9, Nitrosovibrio sp. FJI423, Nitrosovibrio sp. FJI82, Nitrosovibrio sp. RY3C, Nitrosovibrio sp. RY6A
Substrates and products: ATP + 3-phospho-D-glycerate -> ADP + 3-phospho-D-glyceroyl phosphate [Nitrosospira sp. TYM9, Nitrosospira sp. PJA1, Nitrosospira sp. TCH716, Nitrosospira sp. KAN8, Nitrosospira multiformis ATCC 25196, Nitrosovibrio sp. RY3C, Nitrosovibrio sp. RY6A, Nitrosovibrio sp. FJI82, Nitrosovibrio sp. FJI423, Nitrosospira sp. GS833, Nitrosospira sp. NRS527]
KM: 0.5 mM for 3-phospho-D-glycerate [Nitrosospira multiformis ATCC 25196]; 0.51 mM for ATP [Nitrosospira sp. GS833]; 0.52 mM for 3-phospho-D-glycerate [Nitrosovibrio sp. RY3C]; 0.53 mM for ATP [Nitrosospira multiformis ATCC 25196]; 0.57 mM for ATP [Nitrosospira sp. TCH716]; 0.57 mM for 3-phospho-D-glycerate [Nitrosospira sp. PJA1]; 0.59 mM for ATP [Nitrosospira sp. TYM9]; 0.63 mM for ATP [Nitrosovibrio sp. FJI423]; 0.66 mM for ATP [Nitrosovibrio sp. FJI82]; 0.72 mM for 3-phospho-D-glycerate [Nitrosospira sp. TYM9]; 0.76 mM for ATP [Nitrosospira sp. KAN8]; 0.77 mM for ATP [Nitrosospira sp. NRS527]; 0.8 mM for 3-phospho-D-glycerate [Nitrosospira sp. TCH716]; 0.81 mM for 3-phospho-D-glycerate [Nitrosovibrio sp. RY6A]; 0.9 mM for 3-phospho-D-glycerate [Nitrosospira sp. NRS527]; 1.02 mM for 3-phospho-D-glycerate [Nitrosospira sp. KAN8]; 1.39 mM for 3-phospho-D-glycerate [Nitrosospira sp. GS833]; 1.4 mM for 3-phospho-D-glycerate [Nitrosovibrio sp. FJI423]; 1.41 mM for 3-phospho-D-glycerate [Nitrosovibrio sp. FJI82]; 1.58 mM for ATP [Nitrosovibrio sp. RY6A]; 1.96 mM for ATP [Nitrosovibrio sp. RY3C]; 2.11 mM for ATP [Nitrosospira sp. PJA1]
Subunits: monomer (1 * 43900) [Nitrosovibrio sp. FJI82]; monomer (1 * 44200) [Nitrosovibrio sp. FJI423]; monomer (1 * 44400) [Nitrosospira sp. TYM9]; monomer (1 * 44700) [Nitrosospira sp. KAN8, Nitrosovibrio sp. RY3C]; monomer (1 * 44900) [Nitrosovibrio sp. RY6A, Nitrosospira sp. GS833]; monomer (1 * 45200) [Nitrosospira sp. NRS527]; monomer (1 * 45700) [Nitrosospira sp. PJA1]; monomer (1 * 45800) [Nitrosospira sp. TCH716, Nitrosospira multiformis ATCC 25196]
Molecular weight: 43900 Da (1 * 43900) [Nitrosovibrio sp. FJI82]; 44200 Da (1 * 44200) [Nitrosovibrio sp. FJI423]; 44400 Da (1 * 44400) [Nitrosospira sp. TYM9]; 44700 Da (1 * 44700) [Nitrosospira sp. KAN8, Nitrosovibrio sp. RY3C]; 44900 Da (1 * 44900) [Nitrosovibrio sp. RY6A, Nitrosospira sp. GS833]; 45200 Da (1 * 45200) [Nitrosospira sp. NRS527]; 45700 Da (1 * 45700) [Nitrosospira sp. PJA1]; 45800 Da (1 * 45800) [Nitrosospira sp. TCH716, Nitrosospira multiformis ATCC 25196]

Brice, D.C.; Bryant, J.A.; Dambrauskas, G.; Drury, S.C.; Littlechild, J.A. Cloning and expression of cytosolic phosphoglycerate kinase from pea (Pisum sativum L.) (2004), J. Exp. Bot., 55, 955-956.
Organisms: Pisum sativum
Localisation: cytosol
Cloning: a translational fusion of PGK and green fluorescent protein is used to transform tobacco BY-2 cells resulting in green fluorescent protein locating to the cell nuclei
Names used: PGK

Wang, P.; Saraswati, S.; Guan, Z.; Watkins, C.J.; Wurtman, R.J.; Littleton, J.T. A Drosophila temperature-sensitive seizure mutant in phosphoglycerate kinase disrupts ATP generation and alters synaptic function (2004), J. Neurosci., 24, 4518-4529.
Organisms: Drosophila melanogaster
Protein: nubian mutant
Natural substrates and products: ATP + 3-phospho-D-glycerate -> ADP + 3-phospho-D-glyceroyl phosphate (the enzyme is required for ATP generation in the terminal stage of the glycolytic pathway. Important role of PGK in synaptic transmission. Disrupted phosphoglycerate kinase in nubian mutants causes altered ATP generation in nubian animals. Brain extracts show a threefold reduction in resting ATP levels compared with controls. Disruption of ATP generation in nubian animals is accompanied by temperature-dependent defects in neuronal activity with initial seizure activity, followed by an activity-dependent loss of synaptic transmission. Nubian mutants also diaplay structural defects at the synapse, with larger varicosity size but normal varicosity number)

Lee, J.H.; Im, Y.J.; Rho, S.H.; Park, S.H.; Kang, G.B.; Cho, S.J.; Kim, T.Y.; Shin, H.J.; Lee, D.S.; Eom, S.H. Crystallization and preliminary X-ray crystallographic studies of phosphoglycerate kinase from Thermus caldophilus (2003), Mol. Cells, 15, 370-372.
Organisms: Thermus caldophilus
Crystal structure: hanging drop vapour-diffusion method, enzyme crystallizes in the P2(1)2(1)2(1) space group with one molecule in the asymmetric unit, cell dimension a = 65.1, b = 71.3, c = 80.2 A, up to 1.8 A resolution
Cloning: expression vector pKK223-3, transformed into Escherichia coli strain JM109

Hong, S.J.; Shin, J.K.; Kang, S.Y.; Ryu, J.R. Ultrastructural localization of phosphoglycerate kinase in adult Clonorchis sinensis (2003), Parasitol. Res., 90, 369-371.
Organisms: Clonorchis sinensis
Natural substrates and products: ATP + 3-phospho-D-glycerate -> ADP + 3-phospho-D-glyceroyl phosphate (the enzyme plays an essential role in energy production for movement via muscle contraction in Clonorchis sinensis)
Localisation: nucleus
Source tissue: egg (intrauterine, high concentration. Probably the miracidia in the eggs may accumulate the enzyme to produce the energy required for swimming after hatching); myoepithelial cell (surrounding the intestine and sperm ducts of adults)

Anderson, L.E.; Bryant, J.A.; Carol, A.A. Both chloroplastic and cytosolic phosphoglycerate kinase isozymes are present in the pea leaf nucleus (2004), Protoplasma, 223, 103-110.
Organisms: Pisum sativum
Protein: L. var. Little Marvel
Localisation: nucleus (both chloroplastic and cytosolic phosphoglycerate kinase isozymes are present in the pea leaf nucleus)
Names used: P-glycerate kinase

Ida, T.; Kugimiya, M.; Kogure, M.; Takahashi, R.; Tokuyama, T. Phylogenetic relationships among ammonia-oxidizing bacteria as revealed by gene sequences of glyceraldehyde 3-phosphate dehydrogenase and phosphoglycerate kinase (2005), J. Biosci. Bioeng., 99, 569-576.
Organisms: Nitrosospira multiformis
Protein: cbbK (Q4JDI4) (gene pgk or cbbK, strain ATCC 25196)
Cloning: DNA and amino sequence analysis, phylogenetic analysis, sequence comparisons, expression in Escherichia coli strain JM109
Names used: PGK; phosphoglycerate kinase

Lee, J.H.; Im, Y.J.; Bae, J.; Kim, D.; Kim, M.K.; Kang, G.B.; Lee, D.S.; Eom, S.H. Crystal structure of Thermus caldophilus phosphoglycerate kinase in the open conformation (2006), Biochem. Biophys. Res. Commun., 350, 1044-1049.
Organisms: Thermus caldophilus
Protein: pgk (Q08GC7)
Substrates and products: ADP + 3-phospho-D-glyceroyl phosphate <=> ATP + 3-phospho-D-glycerate (binding of 3-phospho-D-glycerate (or maybe 1,3-diphosphoglycerate) disrupts salt bridge between Arg148 and Glu375 and enables the formation of a new interdomain salt bridge between Arg60 and Asp197, which stabilizes the closed conformation)
Metals and ions: Mg2+
Crystal structure: crystal structure of unliganded PGK, solved by molecular replacement to 1.8 A resolution, crystals belong to the P212121 space group with one molecule per asymmetric unit
Cloning: subcloned between the EcoRI and PstI sites of the expression vector pKK223-3, expression in Escherichia coli strain JM109
Purification: by heat treatment, ion exchange chromatography, and gel filtration
Application: Arg148 as a key residue involved in open-to-closed transition, during catalysis, a conformational change occurs that brings the N- and C-domains of PGK closer together
Names used: PGK

Xu, M.; Hecht, N.B. Polypyrimidine tract binding protein 2 stabilizes phosphoglycerate kinase 2 mRNA in murine male germ cells by binding to its 3UTR (2007), Biol. Reprod., 76, 1025-1033.
Organisms: Mus musculus
Protein: 60-80 day old CD-1 mice
Source tissue: germ; germ cell (of testis, PTBP2 is a trans-acting factor that helps to stabilize Pgk2 mRNA in male mouse germ cells); testis (polypyrimidine tract binding protein 2 binds to PGK2 mRNA in the testis); testis (PTBP2 is a trans-acting factor that helps to stabilize Pgk2 mRNA in male mouse germ cells)
Cloning: 3'UTR of PGK2 subcloned into the three regions F1, F2 and F3
Application: polypyrimidine tract binding protein 2 is a trans-acting factor that helps to stabilize PGK2 mRNA in male mouse germ cells, specifically binds to the F1 region of the PGK2 3'-UTR
Names used: PGK2; phosphoglycerate kinase 2

Balog, E.; Laberge, M.; Fidy, J. The influence of interdomain interactions on the intradomain motions in yeast phosphoglycerate kinase: a molecular dynamics study (2007), Biophys. J., 92, 1709-1716.
Organisms: Saccharomyces cerevisiae
Protein: PGK1 (P00560)
Application: importance of interdomain contacts in the overall dynamics of the protein, hinge bending in the nanosecond timescale, the two domains of the complete enzyme exhibit rigid body motions anticorrelated with respect to each other. The correlation of the intradomain motions of both domains converges, yielding a distinct correlation map in the enzyme. In the isolated domain simulations, in which interdomain interactions cannot occur, the correlation of domain motions no longer converges and shows a very small correlation during the same simulation time
Names used: PGK

Hurth, C.; Tassius, C.; Talbot, J.C.; Maali, A.; Moskalenko, C.; Minard, P.; Aime, J.P.; Argoul, F. Enzymatic activity of immobilized yeast phosphoglycerate kinase (2007), Biosens. Bioelectron., 22, 2449-2455.
Organisms: Saccharomyces cerevisiae
Protein: PGK1 (P00560)
Substrates and products: ADP + 3-phospho-D-glyceroyl phosphate -> ATP + 3-phospho-D-glycerate
KM: 0.1 mM for ADP (enzymatic activity of immobilized PGK on glass); 0.18 mM for ADP (enzymatic activity in bulk condition)
kcat: 963.1 s-1 for ADP (enzymatic activity in bulk condition)
Application: immobilizing PGK on solid supports like glass or muscovite mica does not strongly modify its enzymatic activity, guideline for biosensors made with the method of Tapping Mode atomic force microscopy whenever a rapid assessment of the remaining surface activity is needed
Names used: PGK

Noel, N.; Flanagan, J.M.; Flanagan, J.; Ramirez Bajo, M.J.; Kalko, S.G.; Manu, M.d.e.l.M.; Garcia Fuster, J.L.; Perez de la Ossa, P.; Carreras, J.; Beutler, E.; Vives Corrons, J.L. Two new phosphoglycerate kinase mutations associated with chronic haemolytic anaemia and neurological dysfunction in two patients from Spain (2006), Br. J. Haematol., 132, 523-529.
Organisms: Homo sapiens
Protein: PGK1 (P00558)
Substrates and products: ATP + 3-phospho-D-glycerate -> ADP + 1,3-diphosphoglycerate
Source tissue: blood
Application: medicine (two missense mutations in patients of Spanish origin with a severe life-long chronic haemolytic anaemia associated with progressive neurological impairment. One patient with an amino acid change of Ile to Asn at 46th position from the NH2-terminal serine residue, the second patient with a Ser319Asn amino acid substitution. In both cases, the mutations do not modify any of the PGK binding sites for ATP or 3-phospho-D-glycerate, so their consequence is related to a loss of enzyme stability rather than a decrease of enzyme catalytic function)
Names used: PGK1

Flanagan, J.M.; Rhodes, M.; Wilson, M.; Beutler, E. The identification of a recurrent phosphoglycerate kinase mutation associated with chronic haemolytic anaemia and neurological dysfunction in a family from USA (2006), Br. J. Haematol., 134, 233-237.
Organisms: Homo sapiens
Protein: PGK1 (P00558)
Source tissue: erythrocyte (remarkably low (less than 5% of normal) PGK enzyme activity level in patients with PGK deficiency)
Application: medicine (PGK deficiency (D164V mutation) is a rare X-linked disease that is characterised by mild to severe haemolytic anaemia, rhabdomyolysis, and variable defects in the central nervous system, it is a recurrent mutation)
Names used: PGK1

Varga, A.; Flachner, B.; Konarev, P.; Graczer, E.; Szabo, J.; Svergun, D.; Zavodszky, P.; Vas, M. Substrate-induced double sided H-bond network as a means of domain closure in 3-phosphoglycerate kinase (2006), FEBS Lett., 580, 2698-2706.
Organisms: Homo sapiens
Substrates and products: ATP + 3-phospho-D-glycerate <=> ADP + 1,3-diphosphoglycerate (simultaneous binding of both substrates is essential for domain closure)
Metals and ions: Mg2+
Cloning: expressed in Escherichia coli BL21-CodonPlus (DE3)-RIL strain
Application: formation of a double-sided H-bond network, which affects substantially the shape of the main molecular hinge at beta-strand L, under the concerted action of both substrates
Names used: 3-phosphoglycerate kinase; PGK

Osvath, S.; Herenyi, L.; Zavodszky, P.; Fidy, J.; Koehler, G. Hierarchic finite level energy landscape model: to describe the refolding kinetics of phosphoglycerate kinase (2006), J. Biol. Chem., 281, 24375-24380.
Organisms: Saccharomyces cerevisiae
Variants: P204H (refolding kinetics differ from that of the wild-type)
Storage: -80°C, 50 mM phosphate buffer, pH 6.2
Application: hierarchic finite level landscape model that quantitatively describes the refolding of yeast phosphoglycerate kinase from 1 ms to 15 min. Early steps of the folding process happen in the upper region of the landscape, where the surface has a hierarchic structure. This leads to stretched kinetics in the early phase of the folding. The lower region of the energy landscape is dominated by a trap that reflects the accumulation of molten globule intermediate state. From this intermediate, the protein can reach the global energy minimum corresponding to the native state through a cross-barrier folding step
Names used: PGK

Kotsikorou, E.; Sahota, G.; Oldfield, E. Bisphosphonate inhibition of phosphoglycerate kinase: quantitative structure-activity relationship and pharmacophore modeling investigation (2006), J. Med. Chem., 49, 6692-6703.
Organisms: Homo sapiens, Saccharomyces cerevisiae, Trypanosoma brucei
Protein: P07378 [Trypanosoma brucei]
Substrates and products: ADP + 3-phospho-D-glyceroyl phosphate -> ATP + 3-phospho-D-glycerate [Homo sapiens, Saccharomyces cerevisiae, Trypanosoma brucei]
Metals and ions: Mg2+ [Trypanosoma brucei]
Inhibitors (-): aromatic bisphosphonate inhibitors [Homo sapiens]; aliphatic bisphosphonate inhibitors [Saccharomyces cerevisiae]; aromatic and aliphatic bisphosphonates [Trypanosoma brucei]
IC50: IC50 values are predicted within a factor of ca. 4 over a 2500x range in activity [Saccharomyces cerevisiae]; the IC50 values are predicted within a factor of 2 over the 240x experimental range in activity [Homo sapiens]
Application: analysis (computational docking method for analysis of the docking of both aromatic and aliphatic bisphosphonates to the Trypanosoma brucei PGK) [Trypanosoma brucei]; analysis (first quantitative analysis of the binding of alkyl bisphosphonates to yeast PGK, with activities being predicted within, on average, a factor of 4 over a 2500x overall range in activity) [Saccharomyces cerevisiae]; analysis (first quantitative analysis of the inhibition of human phosphoglycerate kinase by aromatic bisphosphonates by 3D-QSAR (CoMFA, CoMSIA) and pharmacophore modeling methods) [Homo sapiens]
Names used: 3-phosphoglycerate kinase [Homo sapiens, Saccharomyces cerevisiae, Trypanosoma brucei]; PGK [Homo sapiens, Saccharomyces cerevisiae, Trypanosoma brucei]

Young, T.A.; Skordalakes, E.; Marqusee, S. Comparison of proteolytic susceptibility in phosphoglycerate kinases from yeast and E. coli: modulation of conformational ensembles without altering structure or stability (2007), J. Mol. Biol., 368, 1438-1447.
Organisms: Escherichia coli, Saccharomyces cerevisiae
Protein: pgk (P0A799) [Escherichia coli]
Stability: phosphoglycerate kinase is resistant to proteolytic cleavage. ecPGK can only be digested through its globally unfolded state, suggesting that cooperativity between the two domains results in a more rigid protein that has low susceptibility to proteolysis [Escherichia coli]; the extrapolated unfolding rate of Escherichia coli PGK is 100000 slower than that of the yeast homolog [Saccharomyces cerevisiae]
Crystal structure: in the presence of 1 mM AMP-PNP and 1 mM MgCl2, by the vapor diffusion method, solved by molecular replacement to 2.4 A resolution [Escherichia coli]; vapor diffusion method [Escherichia coli]
Cloning: into vector pET27b and expressed in Escherichia coli BL21 (DE3)pLysS cells [Saccharomyces cerevisiae]; into vector pET27b and expressed in Escherichia coli BL21(DE3)pLysS cells [Escherichia coli]
Purification: to homogeneity, by gel filtration [Escherichia coli, Saccharomyces cerevisiae]
Application: not resistant to proteolytic cleavage, both domains of the yeast protein fold in isolation into stable structures, extremely similar tertiary structures and global stabilities as compared to the homologous Escherichia coli PGK, but significant differences in proteolysis [Saccharomyces cerevisiae]; resistant to proteolytic cleavage, the C-domain of PGK cannot be expressed or fold independently of the N-domain, extremely similar tertiary structures and global stabilities as compared to the homologous Saccharomyces cerevisiae PGK, but significant differences in proteolysis [Escherichia coli]
Names used: PGK [Escherichia coli, Saccharomyces cerevisiae]

Colasante, C.; Robles, A.; Li, C.H.; Schwede, A.; Benz, C.; Voncken, F.; Guilbride, D.L.; Clayton, C. Regulated expression of glycosomal phosphoglycerate kinase in Trypanosoma brucei (2007), Mol. Biochem. Parasitol., 151, 193-204.
Organisms: Trypanosoma brucei
Natural substrates and products: PGKC 3'-UTR exerts strong regulatory effects in Trypanosoma brucei. The regulatory effects are exerted at the levels of both mRNA stability and translation
Activators (+): in bloodstream forms, after XRNA depletion, abundance of PGKB mRNA increases to about one-third of the PGKC mRNA abundance, with a corresponding decrease in the apparent degradation rate. The degradation of PGKC mRNA is not affected. In procyclic forms, PGKB mRNA is unaffected by XRNA depletion, PGKC mRNA is undetectable, but after XRNA depletion, PGKC mRNA is detectable
Inhibitors (-): actinomycin D (blocks transcription); addition of sinefungin prior to actinomycin D is the best protocol for complete and rapid inhibition of mRNA synthesis, thus in bloodstream forms, inhibition of both trans splicing and transcription results in immediate exponential decay of PGKC mRNA with a half-life of 46 min. Inhibition of transcription alone gives non-exponential kinetics and inhibition of splicing alone results in a longer apparent half-life; sinefungin (blocks splicing)
Localisation: cytosol (PGKB); glycosome; glycosome (PGKC)
Source tissue: bloodstream form (PGKB and PGKC genes-encoding phosphoglycerate kinase are co-transcribed as part of a polycistronic RNA. PGKC mRNA and glycosomal PGKC protein are specific to bloodstream forms)
Application: PGKB mRNA and PGKB protein are much more abundant in the procyclic life-cycle stage than in bloodstream forms, whereas PGKC mRNA and PGKC protein are specific to bloodstream forms. PGKC 3'-UTR exerts strong regulatory effects, they are exerted at the levels of both mRNA stability and translation. PGKC3'-UTR contains some elements which promote active degradation in procyclic forms, but it also is responsible for an active stabilisation process in bloodstream forms
Names used: PGKB; PGKC

Lam, W.; Leung, C.H.; Bussom, S.; Cheng, Y.C. The impact of hypoxic treatment on the expression of phosphoglycerate kinase and the cytotoxicity of troxacitabine and gemcitabine (2007), Mol. Pharmacol., 72, 536-544.
Organisms: Homo sapiens
Activators (+): hypoxic treatment induces the protein expression of PGK 3fold, induction of HIF-1alpha by addition of 0.5 mM dimethyloxallyl glycine increases PGK expression under normoxic conditions
Inhibitors (-): shRNA (knockdown of PGK, followed by a reduced cytotoxicity of beta-L-dioxolane-cytidine approximately 1.4- and 1.8fold under normoxic and hypoxic conditions, respectively)
Source tissue: A-673 cell (hypoxic treatment induces the protein expression of PGK); HEP-3B cell; HEP-3B cell (hypoxic treatment induces the protein expression of PGK); Hep-G2 cell; Hep-G2 cell (hypoxic treatment induces the protein expression of PGK); A-673 cell; PANC-1 cell; PANC-1 cell (hypoxic treatment induces the protein expression of PGK); RKO cell; RKO cell (hypoxic treatment induces the protein expression of PGK)
Cloning: overexpression of PGK using transient transfection of pcDNA5-PGK
Application: medicine (overexpression or down-regulation of PGK affects the cytotoxicity of beta-L-dioxolane-cytidine, which is under clinical trials for treating cancer, but not that of beta-D-2',2'-difluorodeoxycytidine under normoxic conditions, overexpression of PGK does not further increase the cytotoxicity of beta-L-dioxolane-cytidine under hypoxic conditions)
Names used: PGK

Lin, J.W.; Ding, M.P.; Hsu, Y.H.; Tsai, C.H. Chloroplast phosphoglycerate kinase, a gluconeogenetic enzyme, is required for efficient accumulation of Bamboo mosaic virus (2007), Nucleic Acids Res., 35, 424-432.
Organisms: Nicotiana benthamiana
Localisation: chloroplast
Source tissue: leaf
Variants: knockdown of chloroplast PKG levels by virus induced gene silencing system, leads to reduced accumulation level of Bamboo mosaic virus coat protein
Molecular weight: 43000 Da (UV cross-linking experiments)
Cloning: into vector pTRV2, introduced into Agrobacterium tumefaciens strain C58C1
Purification: by anionic exchange column
Application: interacts specifically with the 3'-UTR of Bamboo mosaic virus RNA, associates with the poly(A) tail
Names used: PGK

Osvath, S.; Jackel, M.; Agocs, G.; Zavodszky, P.; Kohler, G.; Fidy, J. Domain interactions direct misfolding and amyloid formation of yeast phosphoglycerate kinase (2006), Proteins Struct. Funct. Bioinform., 62, 909-917.
Organisms: Saccharomyces cerevisiae
Variants: mutants HisN W122, HisC W333, His-PGK W122, and His-PGK W333, single tryptophan mutants of the individual N and C terminal domains and the complete protein, amyloid fibrils grow from all mutants under identical conditions as for the wild-type protein
Storage: -80°C, 50 mM phosphate buffer, pH 6.2
Application: submolecular mechanism of amyloid formation based on a model system of PGK, evaluated by microscopic measurements and tryptophan fluorescence. Interactions between the polypeptide chains of the two domains of the protein direct the misfolding process from the early steps to the amyloid formation, and influence the final structure. Kinetics of misfolding is different for the individual domains. Misfolding of the domains within the complete protein is synchronized indicating that domain-domain interactions direct the misfolding and amyloid formation mechanism
Names used: PGK

Hwang, T.L.; Liang, Y.; Chien, K.Y.; Yu, J.S. Overexpression and elevated serum levels of phosphoglycerate kinase 1 in pancreatic ductal adenocarcinoma (2006), Proteomics, 6, 2259-2272.
Organisms: Homo sapiens
Localisation: cytoplasm; nucleus
Source tissue: breast cancer cell (moderate PGK1 expression); colorectal cancer cell (moderate PGK1 expression); pancreatic ductal adenocarcinoma cell (strong expression of PGK1 in more than 70% of the tumors, 7.7- to 11.7fold higher expression in the tumor tissues versus the adjacent nontumor samples); serum (levels of PGK1 are significantly higher in pancreatic ductal adenocarcinoma patients than in the control group, patients with gastric cancer have significantly elevated serum levels of PGK1 comparable to those observed in pancreatic ductal adenocarcinoma patients. In breast cancer patients levels of PGK1 are increased only slightly, and show no significant difference in colorectal cancer patients)
Molecular weight: 45100 Da (2-DE and MALDI-TOF MS)
Application: medicine (PGK1 is a potential biomarker and/or therapeutic target for pancreatic ductal adenocarcinoma)
Names used: PGK 1; phosphoglycerate kinase 1